MVP (Homo sapiens): relations recorded in Comparative Toxicogenomics Database
Pathway Commons computed the links between genes from records about chemicals. Many just mean that two genes share a chemical or a treatment in the cited papers.

MVP has its expression controlled by PPARA [PMID 19710929].
MVP has its state changed by CYP2A6 [PMID 11376561, 15750632, 18212800]; IFNA1 [PMID 15750632, 16568373]; IFNA13 [PMID 15750632, 16568373]; IFNG [PMID 15750632, 16568373]; TNFSF10 [PMID 11750847, 15750632].
MVP is affected by (-)-demecolcine [PMID 23649840]; (-)-epigallocatechin 3-gallate [PMID 18851785]; 2,3,7,8-tetrachlorodibenzodioxine [PMID 15716485, 20106945, 21632981, 26238291]; 2-amino-14,16-dimethyloctadecan-3-ol [PMID 32044396]; 4,4'-sulfonyldiphenol [PMID 34186270]; 5-fluorouracil [PMID 15750632]; Aflatoxin B2 alpha [PMID 30157460]; Arsenic [PMID 25304211]; Arsenic Trioxide [PMID 25419056]; Bisphenol B [PMID 34186270]; Enterolactone [PMID 19167446]; FR900359 [PMID 37730182]; Glyphosate [PMID 32800223]; Resveratrol [PMID 19167446]; Selenium [PMID 19244175]; U0126 [PMID 15526378]; Vincristine [PMID 23649840]; atrazine [PMID 22378314, 36841081]; benzo[a]pyrene [PMID 20106945, 21467743, 21632981, 22228805, 22300585, 22316170 and 3 more]; bisphenol A [PMID 34186270]; bisphenol F [PMID 34186270]; butan-1-ol [PMID 29432896]; cadmium atom [PMID 33040242]; calcitriol [PMID 21592394]; cannabidiol [PMID 34122009].
MVP is affected by chlorpyrifos [PMID 32800223]; cisplatin [PMID 27392435]; copper(II) sulfate [PMID 19549813]; coumestrol [PMID 19167446]; cyclosporin A [PMID 20106945, 25562108]; deltamethrin [PMID 32800223]; diuron [PMID 35967413]; doxorubicin [PMID 29803840]; ethyl methanesulfonate [PMID 23649840]; formaldehyde [PMID 23649840]; iron dichloride [PMID 35984750]; ivermectin [PMID 32959892]; methyl methanesulfonate [PMID 23649840]; metiram [PMID 32800223]; nickel atom [PMID 25583101]; niclosamide [PMID 36318118]; ozone [PMID 35430440]; paracetamol [PMID 21420995, 33387578]; pirinixic acid [PMID 19710929]; potassium dichromate [PMID 23718831]; quercetin [PMID 21632981]; rotenone [PMID 29955902]; sodium arsenite [PMID 22714537, 29361514, 33145626]; sulforaphane [PMID 31838189]; sunitinib [PMID 31533062].
MVP is affected by temozolomide [PMID 31758290]; testosterone [PMID 21592394]; thapsigargin [PMID 22378314]; triclosan [PMID 30510588]; tris(2-butoxyethyl) phosphate [PMID 29024780]; troglitazone [PMID 19140230]; tunicamycin [PMID 22378314]; valproic acid [PMID 29154799]; venlafaxine hydrochloride [PMID 16341940]; zoledronic acid [PMID 18225567, 20977926].
MVP is in a complex with YBX1.